Current Uses of Mushrooms in Cancer Treatment and Their Anticancer Mechanisms
Current Uses of Mushrooms in Cancer Treatment and Their Anticancer Mechanisms. Hye-Jin Park. Int J Mol Sci. 2022 Sep;23(18):10502. PMC9504980, F2

The illustration of the anticancer mechanisms of mushrooms by inhibiting the PD-1 pathway and CTLA-4/CD80 pathway.

Possible Homo sapiens genes, matched automatically to the figure's text: CDH1, CDH10, CDH11, CDH12, CDH13, CDH15, CDH16, CDH17, CDH18, CDH19, CDH2, CDH20, CDH22, CDH24, CDH3, CDH4, CDH5, CDH6, CDH7, CDH8, CDH9, CD274, CTNNB1, PDCD1, RPL17, CD80, CTLA4, FANCB
